Compound: D-Glucaro-1,5-lactone
KEGG compound C20890

Properties:
* Formula: C6H8O7
* Exact mass: 192.0270
* Mol weight: 192.12

Reactions:
* D-Glucuronate + NAD+ <=> D-Glucaro-1,5-lactone + NADH + H+ (R10842, EC 1.1.1.203)

Cross-references:
* PubChem: 254741353
* PDB-CCD: GCB[PDBj]
